iECSE_1348: Threonine and Lysine Metabolism
Organism: Escherichia coli SE11
19 reactions and 19 genes.

- L-Aspartate + ATP <-> 4-Phospho-L-aspartate + ADP in the cytosol. Aspartate kinase (EC 2.7.2.4), encoded by ECSE_0002 or ECSE_4234 or ECSE_4313.
- L-Aspartate 4-semialdehyde + NADP+ + Phosphate <-> 4-Phospho-L-aspartate + H+ + NADPH in the cytosol. Aspartate-semialdehyde dehydrogenase (EC 1.2.1.11), encoded by ECSE_3702.
- L-Allo-threonine + NADP+ <-> L-2-Amino-3-oxobutanoate + H+ + NADPH in the cytosol. L-allo-threonine dehydrogenase (EC 1.1.1.381), encoded by ECSE_1635.
- L-2-Amino-3-oxobutanoate + H+ -> Aminoacetone + CO2 in the cytosol. L-2-amino-3-oxobutanoate decarboxylation (spontaneous) (EC 1.1.1.381), spontaneous (no gene).
- Aminoacetone + H+ + NADH <-> 1-Aminopropan-2-ol + NAD+ in the cytosol. Aminopropanol dehydrogenase reversible (EC 2.3.1.37, 1.1.1.75), encoded by ECSE_4239.
- L-Homoserine + NADP+ <-> L-Aspartate 4-semialdehyde + H+ + NADPH in the cytosol. Homoserine dehydrogenase (NADPH) (EC 1.1.1.3), encoded by ECSE_4234 or ECSE_0002.
- L-Aspartate 4-semialdehyde + Pyruvate -> 2,3-Dihydrodipicolinate + 2 H2O + H+ in the cytosol. Dihydrodipicolinate synthase, encoded by ECSE_2762.
- 2,3-Dihydrodipicolinate + H+ + NADPH -> NADP+ + 2,3,4,5-Tetrahydrodipicolinate in the cytosol. Dihydrodipicolinate reductase (NADPH) (EC 1.3.1.26), encoded by ECSE_0029.
- H2O + Succinyl-CoA + 2,3,4,5-Tetrahydrodipicolinate -> CoA + N-Succinyl-2-L-amino-6-oxoheptanedioate in the cytosol. Tetrahydrodipicolinate succinylase (EC 2.3.1.117), encoded by ECSE_0165.
- 2-Oxoglutarate + N-Succinyl-LL-2,6-diaminoheptanedioate <-> L-Glutamate + N-Succinyl-2-L-amino-6-oxoheptanedioate in the cytosol. Succinyldiaminopimelate transaminase (EC 2.6.1.17), encoded by ECSE_3621.
- ATP + L-Homoserine -> ADP + H+ + O-Phospho-L-homoserine in the cytosol. Homoserine kinase (EC 2.7.1.39), encoded by ECSE_0003.
- H2O + O-Phospho-L-homoserine -> Phosphate + L-Threonine in the cytosol. Threonine synthase (EC 4.2.3.1), encoded by ECSE_0004.
- L-Threonine -> Acetaldehyde + Glycine in the cytosol. Threonine aldolase (EC 4.1.2.5, 4.1.2.48), encoded by ECSE_2838 or ECSE_0928.
- H2O + L-Threonine O-3-phosphate -> Phosphate + L-Threonine in the periplasm. Phospho-L-threonine phosphatase (periplasmic) (EC 3.1.3), encoded by ECSE_4349.
- H2O + N-Succinyl-LL-2,6-diaminoheptanedioate -> LL-2,6-Diaminoheptanedioate + Succinate in the cytosol. Succinyl-diaminopimelate desuccinylase (EC 3.5.1.18), encoded by ECSE_2753.
- LL-2,6-Diaminoheptanedioate <-> Meso-2,6-Diaminoheptanedioate in the cytosol. Diaminopimelate epimerase (EC 5.1.1.7), encoded by ECSE_4096.
- Meso-2,6-Diaminoheptanedioate + H+ -> CO2 + L-Lysine in the cytosol. Diaminopimelate decarboxylase (EC 4.1.1.20), encoded by ECSE_3095.
- H+ + L-Lysine -> 1,5-Diaminopentane + CO2 in the cytosol. Lysine decarboxylase (EC 4.1.1.18), encoded by ECSE_0185.
- L-Allo-threonine -> Acetaldehyde + Glycine in the cytosol. L-allo-Threonine Aldolase, encoded by ECSE_2838 or ECSE_0928.